TP53 (part 1 of 2)
Type: protein
Organism: Homo sapiens
Identifier: P04637
Protein name: Cellular tumor antigen p53

Curated causal relations that act on it:
- CBLB (E3 ubiquitin-protein ligase CBL-B) up-regulates the activity of TP53 (indirect).
  Evidence (PMID 27773928; Homo sapiens, MOLM-13 cell): We have also shown that the E3 ubiquitin ligase Cbl-b is crucial for activation of the p53 pathway through ubiquitinating and promoting degradation of Siva1, the E3 ubiquitin ligase targeting ARF, a positive regulator of p53. On the basis of our data presented in the study, we propose the model (Figure 2i) that Cbl-b negatively regulates Siva1 by ubiquitination and subsequent degradation of Siva1, which is followed by stabilization of ARF. This in turn downregulates MDM2, thereby promoting the induction of p53 and activation of its downstream targets.
- CD79B (B-cell antigen receptor complex-associated protein beta chain) up-regulates TP53 (indirect).
  Evidence (PMID 12324477; Homo sapiens, B-lymphocyte): Bcr ligation resulted in p53 activation including its phosphorylation at ser15
- CDKN2A (Tumor suppressor ARF) stabilizes TP53 (indirect).
  Evidence (PMID 12091906; Homo sapiens): P14/p19 ARF functions by antagonizing MDM2 and thereby stabilizing p53 (refs. 17,18). Thus, loss of p14/p19ARF impairs p53-mediated growth arrest and/or apoptosis in response to activated oncogenes
- DNA_damage (stimulus) up-regulates the quantity of TP53 (indirect).
  Evidence (PMID 19879762; Homo sapiens): In the case of DNA-damage, phosphorylation of both p53 and Mdm2 by the checkpoint kinases ATM, ATR, Chk1 and Chk2 contributes to the dissociation of the Mdm2-p53 complex, leading to enhanced cellular p53 levels that primarily accumulate in the nucleus.
- FHIT (Bis(5'-adenosyl)-triphosphatase) up-regulates TP53 (indirect).
  Evidence (PMID 15313915; Homo sapiens, lung cancer cell): We found that this synergistic inhibition of tumor cell growth corresponded with the fhit-mediated inactivation of mdm2, which thereby blocked the association of mdm2 with p53, thus stabilizing the p53 protein.
- MLF1 (Myeloid leukemia factor 1) up-regulates TP53 (indirect).
  Evidence (PMID 15861129; Homo sapiens): Mlf1 induces p53-dependent cell cycle arrest
- NKX3-1 (Homeobox protein Nkx-3.1) stabilizes TP53 (indirect).
  Evidence (PMID 16697957; Homo sapiens): NKX3.1 stabilizes p53.NKX3.1 can physically associate with HDAC1 and promotes p53 acetylation by recruiting HDAC1 from p53-MDM2-HDAC1 complex
- NUMB (Protein numb homolog) up-regulates TP53 (indirect).
  Evidence (PMID 20940030; Homo sapiens): Numb interacts with mdm2, and inhibits its ubiquitin-ligase function on tp53 (which in itself is inhibitory for tp53), thus numb activates (b) tp53.
- NfKb-p65/p50 (complex: NFKB1, RELA) increases the expression of TP53 (indirect).
  Evidence (PMID 15044535; Homo sapiens): These results indicate that nf-kb actions occur upstream of p53 to regulate both p53 levels and activity.
- Nutlin-3 (small molecule) up-regulates TP53.
  Evidence (PMID 17700533; Homo sapiens): Nutlin, a class of small molecule antagonist of HDM2, binds to the p53-binding pocket of HDM2, preventing p53 from binding to HDM2 and thus, resulting in stabilization and activation of p53
- CREBBP (Histone lysine acetyltransferase CREBBP) up-regulates the activity of TP53 by acetylation.
  Evidence (PMID 25545885; Homo sapiens): C-terminal acetylation of p53 by p300/CBP and PCAF promotes an open conformation of p53 by preventing the occlusion of the DNA binding domain by the C-terminal tail. This enhances p53 transcriptional activity, leading to growth arrest and/or apoptosis
- EP300 (Histone acetyltransferase p300) up-regulates TP53 by acetylation at Lys382 (QSTSRHKkLMFKTEG), Lys373 (SSHLKSKkGQSTSRH).
  Evidence (PMID 11070080; Homo sapiens, HeLa cell): P300 acetylates and activates the tumor suppressor p53 after dna damage.
- EP300 (Histone acetyltransferase p300) up-regulates the activity of TP53 by acetylation.
  Evidence (PMID 25545885; Homo sapiens): C-terminal acetylation of p53 by p300/CBP and PCAF promotes an open conformation of p53 by preventing the occlusion of the DNA binding domain by the C-terminal tail. This enhances p53 transcriptional activity, leading to growth arrest and/or apoptosis
- KAT6A (Histone acetyltransferase KAT6A) up-regulates TP53 by acetylation at Lys120 (FLHSGTAkSVTCTYS), Lys382 (QSTSRHKkLMFKTEG); acting in KAT6A/KAT6B.
  Evidence (PMID 23431171; Homo sapiens, leukemia cell): We show here that moz is an acetyltransferase of p53 at k120 and k382 and colocalizes with p53 in promyelocytic leukemia (pml) nuclear bodies following cellular stress. The moz-pml-p53 interaction enhances moz-mediated acetylation of p53, and this ternary complex enhances p53-dependent p21 expression
- KAT6A/KAT6B (complex: KAT6B, KAT6A) up-regulates TP53 by acetylation at Lys120 (FLHSGTAkSVTCTYS), Lys382 (QSTSRHKkLMFKTEG).
  Evidence (PMID 23431171; Homo sapiens, leukemia cell): We show here that moz is an acetyltransferase of p53 at k120 and k382 and colocalizes with p53 in promyelocytic leukemia (pml) nuclear bodies following cellular stress. The moz-pml-p53 interaction enhances moz-mediated acetylation of p53, and this ternary complex enhances p53-dependent p21 expression
- NAT10 (RNA cytidine acetyltransferase) stabilizes TP53 by acetylation at Lys120 (FLHSGTAkSVTCTYS).
  Evidence (PMID 26882543; Homo sapiens, NCI-H1299 cell): NAT10 acetylates p53 at K120 and stabilizes p53 by counteracting Mdm2 action. In addition, NAT10 promotes Mdm2 degradation with its intrinsic E3 ligase activity.
- ANKRD11 (Ankyrin repeat domain-containing protein 11) up-regulates the activity of TP53 by binding.
  Evidence (PMID 18840648; Homo sapiens, MCF-7 cell): Ankyrin repeat domain 11, ANKRD11 (also known as ANR11 or ANCO1), was found to be a novel p53-interacting protein that enhanced the transcriptional activity of p53. In addition, ANKRD11 itself was found to be a novel p53 target gene. These findings demonstrate a role for ANKRD11 as a p53 coactivator and suggest the involvement of ANKRD11 in a regulatory feedback loop with p53.
- BAD (Bcl2-associated agonist of cell death) up-regulates the activity of TP53 by binding.
  Evidence (PMID 17000778; Homo sapiens, NCI-H1299 cell): We also demonstrate that bad physically interacts with cytoplasmic p53. bad is able to direct p53 to the mitochondria and forms a p53/bad complex at the mitochondria. the mitochondrial p53/bad complex promotes apoptosis
- CDKN2AIP (CDKN2A-interacting protein) up-regulates TP53 by binding.
  Evidence (PMID 16803988; Homo sapiens): In the nucleoplasm, carf interacts with p53 and enhances its function.
- DDX5 (Probable ATP-dependent RNA helicase DDX5) up-regulates TP53 by binding.
  Evidence (PMID 15660129; Homo sapiens): The dead box protein p68: a novel transcriptional coactivator of the p53 tumour suppressor
- GMPS (GMP synthase [glutamine-hydrolyzing]) up-regulates TP53 by binding.
  Evidence (PMID 24462112; Homo sapiens): In response to genotoxic stress or nucleotide deprivation, gmps becomes nuclear and facilitates p53 stabilization by promoting its transfer from mdm2 to a gmps-usp7 deubiquitylation complex.
- MAML1 (Mastermind-like protein 1) up-regulates TP53 by binding.
  Evidence (PMID 18758483; Homo sapiens, muscle): Unexpectedly, however, emerging evidence implicate maml proteins as exciting key transcriptional co-activators in other signal transduction pathways including: muscle differentiation and myopathies (mef2c), tumor suppressor pathway (p53) and colon carcinoma survival (beta-catenin).
- NUMB (Protein numb homolog) up-regulates TP53 by binding.
  Evidence (PMID 18492217; Homo sapiens, breast cancer cell): Numb can actually interact in vivo with endogenous mdm2 and p53, resulting in a trimeric complex between the three proteins [10]. This interaction appears to regulate the stability of p53, as reduction of numb levels by rna interference (rnai) causes a decrease in the half-life of p53 and consequently a reduction in steady-state levels of the protein. Consistent with this observation, overexpression of numb increases the level of p53 in both unstressed and stressed cells.
- PIK3R3 (Phosphatidylinositol 3-kinase regulatory subunit gamma) up-regulates the activity of TP53 by binding.
  Evidence (PMID 32606738; Homo sapiens, HEK-293 cell): N this study, we aimed to explore the interaction of p55PIK with p53 and the role of p55PIK in regulating p53-dependent apoptosis in cancer cells. We found that p55PIK directly binds to the DBD domain of p53 via N24 domain. Moreover, the upregulation of p55PIK expression increases transcriptional levels of p53-dependent apoptosis-related genes including GADD45α, S100A9, MDM2 and AIP1. Furthermore, synthetic N24 translocated to nucleus can significantly inhibit cancer cell growth.
- SWI/SNF complex (complex: ARID1A, ACTL6A, SMARCA4, SMARCB1, ARID2, ARID1B, SMARCC2, SMARCC1, SMARCE1, SMARCD1) up-regulates the activity of TP53 by binding.
  Evidence (PMID 11950834; Homo sapiens, HEK-293T cell): Using genetic and biochemical approaches, we show that several subunits of the human SWI/SNF complex bind to the tumor suppressor protein p53 in vivo and in vitro.Molecular connection between p53 and the SWI/SNF complex implicates that (i) the SWI/SNF complex is necessary for p53-driven transcriptional activation, and (ii) the SWI/SNF complex plays an important role in p53-mediated cell cycle control.
- TFAP2B (Transcription factor AP-2-beta) stabilizes TP53 by binding.
  Evidence (PMID 21556774; Homo sapiens): These data suggest that AP-2β enhances transactivation of p53 and regulates CRYAB transcription via p53. Further study demonstrated that AP-2β interacts with p53 and augments its protein stability. Taken together, our results indicate that AP-2β up-regulates the transcription of the CRYAB gene through stabilizing p53.
- TP53BP2 (Apoptosis-stimulating of p53 protein 2) up-regulates TP53 by binding.
  Evidence (PMID 11839776; Homo sapiens): 53bp2 interacts with the tumour suppressor p53 and enhances p53-mediated activation of transcription, possibly by facilitating the dephosphorylation of one or more sites on p53
- VHL (von Hippel-Lindau disease tumor suppressor) stabilizes TP53 by binding.
  Evidence (PMID 16678111; Homo sapiens, HEK-293 cell): Here we found that pVHL directly associates with and stabilizes p53 by suppressing Mdm2-mediated ubiquitination and nuclear export of p53.
- [5-[5-[5-(hydroxymethyl)-2-thiophenyl]-2-furanyl]-2-thiophenyl]methanol (chemical) up-regulates TP53 by chemical activation.
  Evidence (PMID 19223463; Homo sapiens): Rita has been proposed to stabilize p53 by inhibiting the p53-hdm2 interaction.
- PPP2CA (Serine/threonine-protein phosphatase 2A catalytic subunit alpha isoform) stabilizes TP53 by dephosphorylation at Thr55 (DDIEQWFtEDPGPDE).
  Evidence (PMID 17245430; Homo sapiens): A specific PP2A regulatory subunit, B56gamma, mediates DNA damage-induced dephosphorylation of p53 at Thr55  In this study, we reported that the specific B regulatory subunits of PP2A B56gamma1 and B56gamma3 mediate dephosphorylation of p53 at Thr55. Ablation of the B56gamma protein by RNAi, which abolishes the Thr55 dephosphorylation in response to DNA damage, reduces p53 stabilization, Bax expression and cell apoptosis
- PPP2CB (Serine/threonine-protein phosphatase 2A catalytic subunit beta isoform) stabilizes TP53 by dephosphorylation at Thr55 (DDIEQWFtEDPGPDE), Ser37 (NVLSPLPsQAMDDLM).
  Evidence (PMID 17245430; Homo sapiens): A specific PP2A regulatory subunit, B56gamma, mediates DNA damage-induced dephosphorylation of p53 at Thr55  In this study, we reported that the specific B regulatory subunits of PP2A B56gamma1 and B56gamma3 mediate dephosphorylation of p53 at Thr55. Ablation of the B56gamma protein by RNAi, which abolishes the Thr55 dephosphorylation in response to DNA damage, reduces p53 stabilization, Bax expression and cell apoptosis
  Evidence (PMID 14712210; Homo sapiens): Phosphorylation of p53 at serine 37 is important for transcriptional activity and regulation in response to DNA damage  Furthermore, in vitro phosphatase assays show that PP2A dephosphorylates p53 at S37.
- PPP2R5C (Serine/threonine-protein phosphatase 2A 56 kDa regulatory subunit gamma isoform) stabilizes TP53 by dephosphorylation at Thr55 (DDIEQWFtEDPGPDE).
  Evidence (PMID 17245430; Homo sapiens, U2-OS cell): Ablation of the B56gamma protein by RNAi, which abolishes the Thr55 dephosphorylation in response to DNA damage, reduces p53 stabilization, Bax expression and cell apoptosis. To investigate the molecular mechanisms, we have shown that the endogenous B56gamma protein level and association with p53 increase after DNA damage. Finally, we demonstrate that Thr55 dephosphorylation is required for B56gamma3-mediated inhibition of cell proliferation and cell transformation.
- OTUB1 (Ubiquitin thioesterase OTUB1) stabilizes TP53 by deubiquitination.
  Evidence (PMID 34785775): Furthermore, although OTUB1 dramatically induced p53 deubiquitination, its mutant (S16A) and deletion mutant did not have this effec
- USP10 (Ubiquitin carboxyl-terminal hydrolase 10) stabilizes TP53 by deubiquitination.
  Evidence (PMID 21962518; Homo sapiens, H4 neuroglioma cell): Since USP10 is known as a deubiquitinating protease of p53 (Yuan et al., 2010), inhibition of USP10 by spautin-1 may promote the degradation of p53.
- USP7 (Ubiquitin C-terminal hydrolase 7) up-regulates TP53 by deubiquitination.
  Evidence (PMID 16082221; Homo sapiens): Hausp counteracts the destabilizing effect of mdm2 by direct deubiquitination of p53.
- AMPK (complex: PRKAB2, PRKAG1, PRKAA2, PRKAA1, PRKAG3, PRKAG2, PRKAB1) up-regulates TP53 by phosphorylation at Ser15 (PSVEPPLsQETFSDL).
  Evidence (PMID 15866171; Homo sapiens): Ampk activation induces phosphorylation of p53 on serine 15, and this phosphorylation is required to initiate ampk-dependent cell-cycle arrest
- ATM (Serine-protein kinase ATM) stabilizes TP53 by phosphorylation at Ser15 (PSVEPPLsQETFSDL), Ser20 (PLSQETFsDLWKLLP), Ser9 (EEPQSDPsVEPPLSQ), Ser46 (AMDDLMLsPDDIEQW).
  Evidence (PMID 11875057; Homo sapiens): In response to ionizing radiation (ir), atm, the gene product mutated in ataxia telangiectasia, stabilizes and activates p53 through phosphorylation of ser15 and (indirectly) ser20. Here we show that phosphorylation of p53 on ser46, a residue important for p53 apoptotic activity, as well as on ser9, in response to ir also is dependent on the atm protein kinase. one pathway involves the phosphorylation of p53 and its negative regulator mdm2 by ataxia telangiectasia mutated (atm) and chk2 causing p53 activation and stabilization.
  Evidence (PMID 17967874; Homo sapiens, NCI-H1299 cell): The increased interaction between B56gamma and p53 after DNA damage requires ATM-dependent phosphorylation of p53 at Ser15.
  Evidence (PMID 17967874; Homo sapiens): In this study, we show that the increased interaction between B56gamma and p53 after DNA damage requires ATM-dependent phosphorylation of p53 at Ser15.
  Evidence (PMID 20663147; Homo sapiens): Deltanp63 transcriptionally regulates atm to control p53 serine-15 phosphorylation.
  Evidence (PMID 15254178; Homo sapiens, U2-OS cell): Although the stabilization of p53 was apparently concordant with its phosphorylation on N-terminal serine residues in HFFF-2 cells, it did not require the phosphorylation of Ser15 or Ser20 by ATM, a cellular kinase known to phosphorylate and promote the stabilization of p53 in response to DNA damage.
  Evidence (PMID 15254178; Homo sapiens, HaCaT cell): Deltanp63 transcriptionally regulates atm to control p53 serine-15 phosphorylation. We next aimed to identify novel factors that control damage-induced p53 phosphorylation in a keratinocyte model system, and discovered that the epithelial stem cell marker _Np63_ is a novel ATM regulator that controls p53 Serine-15 phosphorylation through transcription of the ATM kinase.
  Evidence (PMID 20663147; Homo sapiens, HaCaT cell): DeltaNp63alpha depletion by RNAi reduces steady-state ATM mRNA and protein levels, and attenuates p53 Serine-15 phosphorylation. Conversely, ectopic expression of DeltaNp63alpha in p63-null tumour cells stimulates ATM transcription and p53 Serine-15 phosphorylation
  Evidence (PMID 17157788; Homo sapiens): Atm/atr are generally sensors of dna damage, but, together with the checkpoint kinases chk1 and chk2, they also function as response effectors by phosphorylation of key substrates, such as p53, brca1, and nbs1. In particular, p53 phosphorylation leads to protein accumulation and activation, which in turn promotes cell-cycle arrest or apoptosis.
- ATR (Serine/threonine-protein kinase ATR) stabilizes TP53 by phosphorylation at Ser15 (PSVEPPLsQETFSDL).
  Evidence (PMID 11865061; Homo sapiens): Nhibition of atr kinase activity substantially reduces hypoxia-induced phosphorylation of p53 protein on serine 15 as well as p53 protein accumulation.
- AURKA (Aurora kinase A) up-regulates the activity of TP53 by phosphorylation at Ser315 (LPNNTSSsPQPKKKP).
  Evidence (PMID 24173284; Homo sapiens): The N-terminus of E2F1 can interact directly with a region towards the C-terminus of p53, resulting in increased nuclear retention of p53 and p53-mediated transcription and apoptosis. This is inhibited by competition between p53 and cyclin A at the binding site within E2F19,10. The interaction between p53 and E2F1 is enhanced by phosphorylation of p53 on Ser315, a residue within the E2F1 binding region that is phosphorylated by cell cycle kinases such as cdk1, cdk2, cdk9 and Aurora kinase A
- AURKA (Aurora kinase A) up-regulates TP53 by phosphorylation at Ser106 (SQKTYQGsYGFRLGF).
  Evidence (PMID 23201157; Homo sapiens): Ser-106 phosphorylation of p53 decreases its interaction with mdm2 and prolongs the half-life of p53
- BUB1 (Mitotic checkpoint serine/threonine-protein kinase BUB1) up-regulates the activity of TP53 by phosphorylation at Ser37 (NVLSPLPsQAMDDLM).
  Evidence (PMID 22852086; Homo sapiens): In addition, purified Bub1 directly phosphorylates p53 on Ser-37 in vitro , possibly inducing cellular senescence [ xref ]. Studies have shown that depletion and inhibition of Aurora A, Aurora B, Plk1, or Bub1 induces cellular senescence or cell death in a p53 dependent or -independent but p73 dependent manner in many different cell types , - ].
- CAK complex (complex: CDK7, CCNH, MNAT1) up-regulates TP53 by phosphorylation at Ser371 (AHSSHLKsKKGQSTS), Ser376 (LKSKKGQsTSRHKKL), Ser392 (FKTEGPDsD), Ser378 (SKKGQSTsRHKKLMF).
  Evidence (PMID 9315650; Homo sapiens): The cdk7-cych-p36 complex of transcription factor iih phosphorylates p53, enhancing its sequence-specific dna binding activity in vitro. serines 371, 376, 378, and 392 may be the potential sites for this kinase.
- CDK1 (Cyclin-dependent kinase 1) up-regulates the activity of TP53 by phosphorylation at Ser315 (LPNNTSSsPQPKKKP); acting in CyclinB/CDK1.
  Evidence (PMID 24173284; Homo sapiens): The N-terminus of E2F1 can interact directly with a region towards the C-terminus of p53, resulting in increased nuclear retention of p53 and p53-mediated transcription and apoptosis. This is inhibited by competition between p53 and cyclin A at the binding site within E2F19,10. The interaction between p53 and E2F1 is enhanced by phosphorylation of p53 on Ser315, a residue within the E2F1 binding region that is phosphorylated by cell cycle kinases such as cdk1, cdk2, cdk9 and Aurora kinase A
- CDK2 (Cyclin-dependent kinase 2) up-regulates the activity of TP53 by phosphorylation at Ser315 (LPNNTSSsPQPKKKP); acting in CyclinA2/CDK2.
  Evidence (PMID 24173284; Homo sapiens): The N-terminus of E2F1 can interact directly with a region towards the C-terminus of p53, resulting in increased nuclear retention of p53 and p53-mediated transcription and apoptosis. This is inhibited by competition between p53 and cyclin A at the binding site within E2F19,10. The interaction between p53 and E2F1 is enhanced by phosphorylation of p53 on Ser315, a residue within the E2F1 binding region that is phosphorylated by cell cycle kinases such as cdk1, cdk2, cdk9 and Aurora kinase A
- CDK5 (Cyclin-dependent kinase 5) up-regulates TP53 by phosphorylation at Ser46 (AMDDLMLsPDDIEQW), Ser15 (PSVEPPLsQETFSDL), Ser33 (LPENNVLsPLPSQAM), Ser20 (PLSQETFsDLWKLLP).
  Evidence (PMID 17591690; Homo sapiens, neuron): We show that cdk5 phosphorylates p53 on ser15, ser33 and ser46 cdk5-stabilized p53 protein is transcriptionally active
  Evidence (PMID 17591690; Homo sapiens, neuron): Here, we demonstrate for the first time that cdk5 interacts with p53 and increases its stability through posttranslational regulation, leading to accumulation of p53, particularly in the nucleus. We show that cdk5 phosphorylates p53 on ser15, ser33 and ser46 in vitro,
- CDK5/CDK5R1 (complex: CDK5, CDK5R1) up-regulates the activity of TP53 by phosphorylation at Ser315 (LPNNTSSsPQPKKKP).
  Evidence (PMID 12064478; Rattus norvegicus, PC-12 cell): the present study it is shown that in apoptotic PC12 cells the levels of p53 and Cdk5 increase concomitantly. Further, Cdk5/p25 effectively phosphorylates recombinant p53 in vitro. Transient transfection of Cdk5/p25 into cells results in an increase in p53 levels, as well as the expression of the p53-responsive genes p21 and Bax. Furthermore, evidence is provided that increased Cdk5 activity increases p53 transcriptional activity significantly, suggesting that p53 is modulated in situ by Cdk5.
- CDK7 (Cyclin-dependent kinase 7) up-regulates TP53 by phosphorylation at Ser392 (FKTEGPDsD), Ser376 (LKSKKGQsTSRHKKL), Ser371 (AHSSHLKsKKGQSTS), Ser378 (SKKGQSTsRHKKLMF).
  Evidence (PMID 9315650; Homo sapiens): The cdk7-cych-p36 complex of transcription factor iih phosphorylates p53, enhancing its sequence-specific dna binding activity in vitro. serines 371, 376, 378, and 392 may be the potential sites for this kinase.
- CDK9 (Cyclin-dependent kinase 9) up-regulates TP53 by phosphorylation at Ser392 (FKTEGPDsD).
  Evidence (PMID 23603988; Homo sapiens): We recently demonstrated that through their physical interaction, cdk9 phosphorylates p53 on ser-392, leading to p53 stability and accumulation
- CDK9 (Cyclin-dependent kinase 9) up-regulates the activity of TP53 by phosphorylation at Ser315 (LPNNTSSsPQPKKKP).
  Evidence (PMID 24173284; Homo sapiens): The N-terminus of E2F1 can interact directly with a region towards the C-terminus of p53, resulting in increased nuclear retention of p53 and p53-mediated transcription and apoptosis. This is inhibited by competition between p53 and cyclin A at the binding site within E2F19,10. The interaction between p53 and E2F1 is enhanced by phosphorylation of p53 on Ser315, a residue within the E2F1 binding region that is phosphorylated by cell cycle kinases such as cdk1, cdk2, cdk9 and Aurora kinase A
- CDK9 (Cyclin-dependent kinase 9) stabilizes TP53 by phosphorylation at Ser392 (FKTEGPDsD).
  Evidence (PMID 23603988; Homo sapiens): We recently demonstrated that through their physical interaction, cdk9 phosphorylates p53 on ser-392, leading to p53 stability and accumulation
- CHEK1 (Serine/threonine-protein kinase Chk1) up-regulates the activity of TP53 by phosphorylation at Ser378 (SKKGQSTsRHKKLMF), Thr387 (HKKLMFKtEGPDSD), Thr18 (EPPLSQEtFSDLWKL), Ser366 (PGGSRAHsSHLKSKK), Ser20 (PLSQETFsDLWKLLP), Ser15 (PSVEPPLsQETFSDL), Ser37 (NVLSPLPsQAMDDLM).
  Evidence (PMID 15659650; Homo sapiens): Phosphorylation by chk1 of at least three of these sites, Ser366, Ser378, and Thr387, was induced by DNA damage.
  Evidence (PMID 15659650; Homo sapiens): CHK1 and CHK2 phosphorylate the p53 N terminus at Ser15, Thr18, Ser20, and Ser37
- CHEK2 (Serine/threonine-protein kinase Chk2) stabilizes TP53 by phosphorylation at Ser366 (PGGSRAHsSHLKSKK), Thr18 (EPPLSQEtFSDLWKL), Ser37 (NVLSPLPsQAMDDLM), Ser15 (PSVEPPLsQETFSDL), Ser378 (SKKGQSTsRHKKLMF), Ser20 (PLSQETFsDLWKLLP).
  Evidence (PMID 10673501; Homo sapiens, HeLa cell): Chk1/chk2 and atm/atr also phosphorylate the effector p53, increasing its stability.We Have demonstrated that the human homologs of the checkpoint kinases, chk1 and chk2/hcds1, phosphorylate at least three dna damage-inducible phosphorylation sites in p53.
  Evidence (PMID 10710310; Homo sapiens): Chk1/chk2 and atm/atr also phosphorylate the effector p53, increasing its stability.We Have demonstrated that the human homologs of the checkpoint kinases, chk1 and chk2/hcds1, phosphorylate at least three dna damage-inducible phosphorylation sites in p53.
  Evidence (PMID 10656682; Homo sapiens): Chk1/chk2 and atm/atr also phosphorylate the effector p53, increasing its stability.We Have demonstrated that the human homologs of the checkpoint kinases, chk1 and chk2/hcds1, phosphorylate at least three dna damage-inducible phosphorylation sites in p53.
  Evidence (PMID 15659650; Homo sapiens, LNCaP cell): The cell cycle checkpoint kinases CHK1 and CHK2 have been shown to phosphorylate multiple sites in the N-terminal domain of p53, consequently leading to p53 stabilization and activation. Phosphorylation of at least three of these sites, Ser366, Ser378, and Thr387, was induced by DNA damage.
  Evidence (PMID 17339337; Homo sapiens, B-lymphocyte): Chk1/chk2 and atm/atr also phosphorylate the effector p53, increasing its stability.We Have demonstrated that the human homologs of the checkpoint kinases, chk1 and chk2/hcds1, phosphorylate at least three dna damage-inducible phosphorylation sites in p53.
  Evidence (PMID 17339337; Homo sapiens): Chk1/chk2 and atm/atr also phosphorylate the effector p53, increasing its stability. We have demonstrated that the human homologs of the checkpoint kinases, chk1 and chk2/hcds1, phosphorylate at least three dna damage-inducible phosphorylation sites in p53.
  Evidence (PMID 10801407; Homo sapiens): The tumour suppressor protein p53 is stabilised and activated in response to ionising radiation. This is known to depend on the kinase atm;recent results suggest atm acts via the downstream kinase chk2/hcds1, which stabilises p53 at least in part by direct phosphorylation of residue serine 20
  Evidence (PMID 15659650; Homo sapiens): The cell cycle checkpoint kinases CHK1 and CHK2 have been shown to phosphorylate multiple sites in the N-terminal domain of p53, consequently leading to p53 stabilization and activation. Phosphorylation of at least three of these sites, Ser366, Ser378, and Thr387, was induced by DNA damage. On activation, both of these kinases also phosphorylate multiple sites in the p53 N-terminal domain. These include Ser15, Thr18, Ser20, and Ser37, which are all DNA-damageinducible sites
- CHEK2 (Serine/threonine-protein kinase Chk2) up-regulates the activity of TP53 by phosphorylation at Ser20 (PLSQETFsDLWKLLP).
  Evidence (PMID 17339337; Homo sapiens): Evaluation of these calcium calmodulin kinase superfamily members as candidate Ser(20) kinases in vivo has shown that only CHK1 or DAPK-1 can stimulate p53 transactivation and induce Ser(20) phosphorylation of p53.  Thus, endogenous CHK1 is required for the majority of Ser20 site phosphorylation of ectopically expressed p53 in H1299 cells.
- CHUK (Inhibitor of nuclear factor kappa-B kinase subunit alpha) up-regulates the activity of TP53 by phosphorylation at Ser20 (PLSQETFsDLWKLLP).
  Evidence (PMID 23343355; Homo sapiens): In the nucleus, IKKalpha enhances p53 mediated GADD45 and BAD gene expressions by phosphorylating p53 at Ser20 and stabilizing p53 protein levels , leading to the induction of apoptosis in response to ROS exposure. PKC-activated nuclear IκB kinaseα promotes the stability of p53 protein and mediates reactive oxygen species-induced apoptosis [ ].
- CSNK1D (Casein kinase I isoform delta) up-regulates TP53 by phosphorylation at Ser20 (PLSQETFsDLWKLLP), Thr18 (EPPLSQEtFSDLWKL).
  Evidence (PMID 10734067; Homo sapiens): Here we show that the direct association between a p53 n-terminal peptide and mdm2 is disrupted by phosphorylation of the peptide on thr(18) but not by phosphorylation at other n-terminal sites, including ser(15) and ser(37). Thr(18) was phosphorylated in vitro by casein kinase (ck1).
  Evidence (PMID 10606744; Homo sapiens): Protein kinase ck1 is a p53-threonine 18 kinase which requires prior phosphorylation of serine 15.
- CSNK2A1 (Casein kinase II subunit alpha) up-regulates the activity of TP53 by phosphorylation at Ser392 (FKTEGPDsD).
  Evidence (PMID 10747897; Homo sapiens, HeLa-S3 cell): Furthermore, we demonstrate that anisomycin- and tumor necrosis factor-alpha-induced phosphorylation of p53 at Ser-392, which is important for the transcriptional activity of this growth suppressor protein, requires p38 MAP kinase and CK2 activities.
- CyclinA2/CDK2 (complex: CCNA2, CDK2) up-regulates TP53 by phosphorylation at Ser315 (LPNNTSSsPQPKKKP).
  Evidence (PMID 14640983; Homo sapiens): We used non-radioactive electrophoretic mobility shift assays to show that c-terminal phosphorylation of p53 protein by cdk2/cyclin a on ser315 or by pkc on ser378 can efficiently stimulate p53 binding to dna in vitro.
- DAPK1 (Death-associated protein kinase 1) up-regulates TP53 by phosphorylation at Ser20 (PLSQETFsDLWKLLP), Thr18 (EPPLSQEtFSDLWKL).
  Evidence (PMID 17339337; Homo sapiens): A cell-free ser(20) phosphorylation site assay was used to identify a broad range of calcium calmodulin kinase superfamily members, including chk2, chk1, dapk-1, dapk-3, drak-1, and ampk, as ser(20) kinases.Evaluation of these calcium calmodulin kinase superfamily members as candidate ser(20) kinases in vivo has shown that only chk1 or dapk-1 can stimulate p53 transactivation and induce ser(20) phosphorylation of p53.
  Evidence (PMID 17339337; Homo sapiens, B-lymphocyte): Dna damage-activated protein kinases like chk1/2 modify the box-i domain of p53 at thr18 and ser20 (46) by an allosteric mechanism (10).
- DAPK3 (Death-associated protein kinase 3) up-regulates TP53 by phosphorylation at Ser20 (PLSQETFsDLWKLLP).
  Evidence (PMID 17339337; Homo sapiens, B-lymphocyte): A cell-free ser(20) phosphorylation site assay was used to identify a broad range of calcium calmodulin kinase superfamily members, including chk2, chk1, dapk-1, dapk-3, drak-1, and ampk, as ser(20) kinases.Evaluation of these calcium calmodulin kinase superfamily members as candidate ser(20) kinases in vivo has shown that only chk1 or dapk-1 can stimulate p53 transactivation and induce ser(20) phosphorylation of p53.
- DYRK1A (Dual specificity tyrosine-phosphorylation-regulated kinase 1A) up-regulates TP53 by phosphorylation at Ser15 (PSVEPPLsQETFSDL).
  Evidence (PMID 20696760; Homo sapiens, neuron): Dyrk1a phosphorylates p53 and inhibits proliferation of embryonic neuronal cells. we found that dyrk1a phosphorylates p53 at ser-15 in vitro and in immortalized rat embryonic hippocampal progenitor h19-7 cells. In addition, dyrk1a-induced p53 phosphorylation at ser-15 led to a robust induction of p53 target genes
- DYRK2 (Dual specificity tyrosine-phosphorylation-regulated kinase 2) up-regulates the activity of TP53 by phosphorylation at Ser46 (AMDDLMLsPDDIEQW).
  Evidence (PMID 19965871): Phosphorylation of p53 at Ser-46 is indispensable for the commitment to apoptotic cell death.  Upon exposure to genotoxic stress, ATM phosphorylates DYRK2 at Thr-33 and Ser-369, which enables DYRK2 to escape from degradation by dissociation from MDM2 and to induce the kinase activity toward p53 at Ser-46 in the nucleus.
- DYRK2 (Dual specificity tyrosine-phosphorylation-regulated kinase 2) up-regulates TP53 by phosphorylation at Ser46 (AMDDLMLsPDDIEQW).
  Evidence (PMID 17349958; Homo sapiens): Here, we demonstrate that the dual-specificity tyrosine-phosphorylation-regulated kinase 2 (dyrk2) directly phosphorylates p53 at ser46. these findings indicate that dyrk2 regulates p53 to induce apoptosis in response to dna damage.
- EIF2AK2 (Interferon-induced, double-stranded RNA-activated protein kinase) up-regulates TP53 by phosphorylation at Ser392 (FKTEGPDsD).
  Evidence (PMID 10348343; Homo sapiens): The double-stranded rna activated protein kinase pkr physically associates with the tumor suppressor p53 protein and phosphorylates human p53 on serine 392 in vitro.
- GSK3B (Glycogen synthase kinase-3 beta) up-regulates the activity of TP53 by phosphorylation at Ser33 (LPENNVLsPLPSQAM).
  Evidence (PMID 11483158; Homo sapiens): Glycogen synthase kinase3 beta phosphorylates serine 33 of p53 and activates p53's transcriptional activity.
- HIPK2 (Homeodomain-interacting protein kinase 2) up-regulates TP53 by phosphorylation at Ser46 (AMDDLMLsPDDIEQW).
  Evidence (PMID 17210684; Homo sapiens): Based on all these observations, it is legitimate to suggest that axin and daxx seem to adopt both parallel routes and a convergent means to activate p53. In either case, hipk2 seems to be the protein kinase that catalyzes the ser46 phosphorylation.
- IKBKB (Inhibitor of nuclear factor kappa-B kinase subunit beta) up-regulates the activity of TP53 by phosphorylation at Ser392 (FKTEGPDsD).
  Evidence (PMID 30478303; Homo sapiens): Here , we show that IKKbeta modulates the activity of p53 in response to glutamine depletion to promote cancer cell adaptation . Taken together, these results indicate that IKKβ phosphorylates p53 on Ser392 as an early response to glutamine deprivation and possibly later facilitates its phosphorylation at Ser15 and transcriptional activity.
- JNK (protein family: MAPK8, MAPK9, MAPK10) up-regulates TP53 by phosphorylation.
  Evidence (PMID 14699954; Homo sapiens; inferred from 70% family members): The targets of jnk include the transcription factors p53. P75ntr-mediated apoptosis was shown to be dependent of p53
- MAPK1 (Mitogen-activated protein kinase 1) up-regulates the activity of TP53 by phosphorylation at Thr55 (DDIEQWFtEDPGPDE).
  Evidence (PMID 15116093; Homo sapiens): In summary, our results suggest that phosphorylation of p53Thr55 by ERK2 is important for doxorubicin-induced p53 activation and cell death.
- MAPK10 (Mitogen-activated protein kinase 10) up-regulates TP53 by phosphorylation.
  Evidence (PMID 14699954; Homo sapiens): The targets of jnk include the transcription factors p53. P75ntr-mediated apoptosis was shown to be dependent of p53
- MAPK11 (Mitogen-activated protein kinase 11) up-regulates TP53 by phosphorylation.
  Evidence (PMID 17254968; Homo sapiens): We show that prak activates p53 by direct phosphorylation.
- MAPK12 (Mitogen-activated protein kinase 12) up-regulates the activity of TP53 by phosphorylation at Ser33 (LPENNVLsPLPSQAM).
  Evidence (PMID 19251701; Homo sapiens): Furthermore, upon activation by oncogenic ras, p38gamma stimulated the transcriptional activity of p53 by phosphorylating p53 at Ser(33), suggesting that the ability of p38gamma to mediate senescence is at least partly achieved through p53.
- MAPK13 (Mitogen-activated protein kinase 13) up-regulates TP53 by phosphorylation at Ser46 (AMDDLMLsPDDIEQW), Ser33 (LPENNVLsPLPSQAM).
  Evidence (PMID 10581258; Homo sapiens): In mcf-7 cells, p38 kinase activated p53 more effectively than other members of the ras pathway. p53 and p38 kinase exist in the same physical complex, and co-expression of p38 stabilized p53 protein. In vitro, p38 kinase phosphorylated p53 at ser33 and ser46, a newly identified site.
- MAPK14 (Mitogen-activated protein kinase 14) up-regulates TP53 by phosphorylation at Ser15 (PSVEPPLsQETFSDL), Ser33 (LPENNVLsPLPSQAM).
  Evidence (PMID 11258706; Homo sapiens, MCF-7 cell): P38 regulates p53, but also in p53-defective tumor cells rewire their checkpoint response and become dependent in the p38/mk2 pathway in mcf-7 cells, p38 kinase activated p53 more effectively than other members of the ras pathway. p53 and p38 kinase exist in the same physical complex, and co-expression of p38 stabilized p53 protein. In vitro, p38 kinase phosphorylated p53 at ser33 and ser46, a newly identified site.
  Evidence (PMID 22975381; Homo sapiens, MCF-7 cell): P38 regulates p53, but also in p53-defective tumor cells rewire their checkpoint response and become dependent in the p38/mk2 pathway in mcf-7 cells, p38 kinase activated p53 more effectively than other members of the ras pathway. p53 and p38 kinase exist in the same physical complex, and co-expression of p38 stabilized p53 protein. In vitro, p38 kinase phosphorylated p53 at ser33 and ser46, a newly identified site.
  Evidence (PMID 17535811; Homo sapiens, MCF-7 cell): P38 regulates p53, but also in p53-defective tumor cells rewire their checkpoint response and become dependent in the p38/mk2 pathway in mcf-7 cells, p38 kinase activated p53 more effectively than other members of the ras pathway. p53 and p38 kinase exist in the same physical complex, and co-expression of p38 stabilized p53 protein. In vitro, p38 kinase phosphorylated p53 at ser33 and ser46, a newly identified site.
- MAPK14 (Mitogen-activated protein kinase 14) stabilizes TP53 by phosphorylation at Ser15 (PSVEPPLsQETFSDL).
  Evidence (PMID 10781582; Homo sapiens, JB6 Cl41 cell): Serine 15 phosphorylation of p53 leads to a stabilization of p53 by reducing its interaction with murine double minute 2, a negative regulatory partner[...]These results strongly suggest that both ERKs and p38 kinase have a direct role in UVB-induced phosphorylation of p53 at serine 15 in vivo.
- MAPK14 (Mitogen-activated protein kinase 14) up-regulates the activity of TP53 by phosphorylation at Ser15 (PSVEPPLsQETFSDL), Ser46 (AMDDLMLsPDDIEQW), Ser392 (FKTEGPDsD), Ser33 (LPENNVLsPLPSQAM).
  Evidence (PMID 10581258; Homo sapiens, MCF-7 cell): P38 regulates p53, but also in p53-defective tumor cells rewire their checkpoint response and become dependent in the p38/mk2 pathway in mcf-7 cells, p38 kinase activated p53 more effectively than other members of the ras pathway. p53 and p38 kinase exist in the same physical complex, and co-expression of p38 stabilized p53 protein. In vitro, p38 kinase phosphorylated p53 at ser33 and ser46, a newly identified site.
  Evidence (PMID 10747897): We demonstrate that anisomycin- and tumor necrosis factor--induced phosphorylation of p53 at Ser-392, which is important for the transcriptional activity of this growth suppressor protein, requires p38 MAP kinase
  Evidence (PMID 17535811; Homo sapiens, MCF-7 cell): P38 regulates p53, but also in p53-defective tumor cells rewire their checkpoint response and become dependent in the p38/mk2 pathway in mcf-7 cells, p38 kinase activated p53 more effectively than other members of the ras pathway. p53 and p38 kinase exist in the same physical complex, and co-expression of p38 stabilized p53 protein. In vitro, p38 kinase phosphorylated p53 at ser33 and ser46, a newly identified site.
  Evidence (PMID 15642743; Homo sapiens, HeLa cell): Recombinant p38 phosphorylated recombinant p53 on serine 46 in vitro. Inhibition of p38 MAPK by pharmacological inhibitors, dominant-negative p38, or small interfering RNA, suppressed p53S46P
- MAPK3 (Mitogen-activated protein kinase 3) up-regulates TP53 by phosphorylation at Ser15 (PSVEPPLsQETFSDL).
  Evidence (PMID 12955074; Homo sapiens): Mutant p53 is constitutively phosphorylated at serine 15 in uv-induced mouse skin tumors: involvement of erk1/2 map kinase.
- MAPK8 (Mitogen-activated protein kinase 8) up-regulates TP53 by phosphorylation at Ser20 (PLSQETFsDLWKLLP), Thr81 (APAPAAPtPAAPAPA).
  Evidence (PMID 11896587; Homo sapiens): These findings strongly suggest that jnks are the major direct signaling mediators of uvb-induced p53 phosphorylation at serine 20. furthermore, phosphorylation of p53 at serine 20 by uvb-activated jnks and uvb-induced p53-dependent transcriptional activity were suppressed in jnk1 or jnk2 knockout (jnk1(-/-) or jnk2(-/-)) cells.
  Evidence (PMID 12531896; Homo sapiens): Wr1065 activates the jnk (c-jun n-terminal kinase), decreases complex formation between p53 and inactive jnk, and phosphorylates p53 at thr-81, a known site of phosphorylation by jnk.
  Evidence (PMID 9724739; Homo sapiens): Activated jnk phosphorylates p53
- MAPK8 (Mitogen-activated protein kinase 8) up-regulates the activity of TP53 by phosphorylation at Ser20 (PLSQETFsDLWKLLP).
  Evidence (PMID 11896587; Mus musculus, JB6 cell): Serine 20 phosphorylation of p53 has been shown to be required for the activation of p53 following UV radiation. we determined the role of map kinases in uvb-induced phosphorylation and found that jnks are directly involved in the phosphorylation of p53 at serine 20
- MAPK8 (Mitogen-activated protein kinase 8) stabilizes TP53 by phosphorylation at Thr81 (APAPAAPtPAAPAPA).
  Evidence (PMID 11283254; Homo sapiens, HEK-293 cell): Jnk phosphorylated p53 at t81 in response to dna damage and stress-inducing agents, as determined by phospho-specific antibodies to t81 . Jun NH2-terminal kinase phosphorylation of p53 on Thr-81 is important for p53 stabilization and transcriptional activities in response to stress.
- MAPK9 (Mitogen-activated protein kinase 9) up-regulates TP53 by phosphorylation at Ser20 (PLSQETFsDLWKLLP), Ser6 (sDPSVEPP).
  Evidence (PMID 11896587; Homo sapiens): These findings strongly suggest that jnks are the major direct signaling mediators of uvb-induced p53 phosphorylation at serine 20. furthermore, phosphorylation of p53 at serine 20 by uvb-activated jnks and uvb-induced p53-dependent transcriptional activity were suppressed in jnk1 or jnk2 knockout (jnk1(-/-) or jnk2(-/-)) cells.
  Evidence (PMID 17525747; Homo sapiens): Our studies revealed a novel mechanism in which phosphorylation of jnk2 is mediated by jnk1 before phosphorylation of p53, and then p53 is directly phosphorylated by jnk2 at ser6.  Role of map kinases in uvb-induced phosphorylation of p53 at serine 20.
- MAPKAPK5 (MAP kinase-activated protein kinase 5) up-regulates TP53 by phosphorylation at Ser37 (NVLSPLPsQAMDDLM).
  Evidence (PMID 17254968; Homo sapiens, skin cancer cell): Furthermore, we show that prak activates p53 by direct phosphorylation. prak phosphorylates p53 at ser37
  Evidence (PMID 17254968; Homo sapiens, skin cancer cell): Furthermore, we show that prak activates p53 by direct phosphorylation. We propose that phosphorylation of p53 by prak following activation of p38 mapk by ras plays an important role in ras-induced senescence and tumor suppression.